Organism: Pseudomonas aeruginosa PAO1
General function: Involved in malate dehydrogenase (quinone) activity
Specific function: (S)-malate + a quinone = oxaloacetate + reduced quinone

Reactions
L-Malic acid + a quinone => Oxalacetic acid + a quinol
L-Malic acid + a quinone => Oxalacetic acid + reduced quinone

Metabolites
FAD; FADH2; Hydrogen peroxide; Hydroquinone; L-Malic acid; Menaquinol 8; Oxalacetic acid; Oxygen; Quinone; Ubiquinol-8; Ubiquinone-8

Gene Ontology
Function: catalytic activity; malate dehydrogenase (quinone) activity; malate dehydrogenase activity; oxidoreductase activity; oxidoreductase activity, acting on CH-OH group of donors
Process: acetyl-CoA catabolic process; acetyl-CoA metabolic process; cellular metabolic process; coenzyme metabolic process; cofactor metabolic process; metabolic process; oxidation reduction; tricarboxylic acid cycle

Protein: Malate:quinone oxidoreductase (mqo, PA3452); also called MQO, Malate dehydrogenase [quinone]